Pathway figure: HGF/MET signaling pathway and most frequent alterations in NSCLC
Paper: Targeting MET in Non-Small Cell Lung Cancer (NSCLC): A New Old Story?. Calogera Claudia Spagnolo, et al. Int J Mol Sci. 2023 Jun;24(12). PMC10299133, F1
Candidate Homo sapiens genes, from OCR of the figure and alias matching: HGF, STAT3, KRAS

Caption: HGF/MET signaling pathway and most frequent alterations in NSCLC. The binding of HGF to MET leads to homodimerization and phosphorylation of the receptor that, with a cascade mechanism, activates downstream pathways such as RAS, PI3K/AKT, the STAT and NF-κB, involved in cell proliferation, differentiation, cell motility, invasion and survival. Furthermore, the stability and degradation of the MET receptor are regulated by the intracellular juxtamembrane domain, encoded by exon 14 of the gene, containing a tyrosine residue (Y1003). The phosphorylated Tyr1003 works as a binding site for the casitas-B-lineage lymphoma (CBL) E3 ubiquitin ligase that is able to ubiquitylate MET leading to internalization and degradation of the receptor. In NSCLC, point mutations of the MET gene can cause skipping of exon 14 during pre-mRNA splicing, leading to the loss of the CBL-binding site and increasing the half-life of the MET receptor. Increasing of MET gene copy numbers on chromosome 7 causes MET amplification while an upregulation of the MET protein receptor in the transcription phase leads to MET overexpression. Both these mechanisms can lead to a global increase in MET signaling. Finally, chromosomal translocation is responsible for the creation of a fusion gene with a wide variety of partners, such as TPR, KIF5B and HLA-DRB1, making the receptor constitutively activated. Abbreviations: AKT, protein kinase B; C- CBL, casitas-B-lineage lymphoma E3 ubiquitin; CDK, cyclin-dependent kinase; Cycl D1, cyclin D1; ERK, extracellular signal-regulated kinase; HGF, hepatocyte growth factor; KRAS, Kirsten rat sarcoma viral oncogene; MEK, mitogen-activated protein kinase; MET, mesenchymal epithelial transition; mTOR, mammalian target of rapamycin; NSCLC, non-small-cell lung cancer; NF-κB, nuclear factor κB; PARP, poly (ADP-ribose) polymerases; PI3K, phosphatidylinositol 3-kinase; RAF, rapidly accelerated fibrosarcoma; RhoA, ras homolog gene family, member A; STAT 3, signal transducer and activator of transcription 3
